Regulon: IscR regulon
Species: Marinobacter sp. ELB17
Database: RegPrecise 3
Biological process: Iron-sulfur cluster biogenesis
Effector: Iron-sulfur cluster redox state
Regulator family: Rrf2
Regulator locus tag: MELB17_11313
Regulog: IscR - Oceanospirillales/Alteromonadales
Regulator type: Transcription factor
Regulation mode: activator (repressor)
Size: 10 genes in 3 operons
Method: comparative genomics reconstruction; positions are relative to the first gene's start codon

Regulated operons:
Operon erpA
  Site: ATAGTTGATTGTTTTAGTCAGGAAT at -66 (score 6)
  erpA (MELB17_20316): ErpA, essential respiratory protein A / probable iron binding protein from the HesB_IscA_SufA family
Operon sufB-sufC-sufD-sufS-sufA-sufT-sufE
  Site: ATACCTGACTAAAATACTCTGGTAT at -131 (score 6.2)
  sufB (MELB17_04217): Iron-sulfur cluster assembly protein SufB
  sufC (MELB17_04212): Iron-sulfur cluster assembly ATPase protein SufC
  sufD (MELB17_04207): Iron-sulfur cluster assembly protein SufD
  sufS (MELB17_04202): Cysteine desulfurase (EC 2.8.1.7), SufS subfamily
  sufA (MELB17_04197): Iron binding protein SufA for iron-sulfur cluster assembly
  sufT (MELB17_04192): Iron sulfur cluster assembly protein SufT
  sufE (MELB17_04187): Sulfur acceptor protein SufE for iron-sulfur cluster assembly
Operon iscR-iscS
  Site: ATACTTGACTGAATTAGTAGGTCAA at -77 (score 6.1)
  iscR (MELB17_11313): Iron-sulfur cluster regulator IscR
  iscS (MELB17_11318): Cysteine desulfurase (EC 2.8.1.7), IscS subfamily
